MNXR205641: reaction in the MetaNetX namespace

Reaction: chloroacetate (MNXM1468) + 2 H(+) (MNXM1) + chloride (MNXM735978) = Chloroacetyl chloride (MNXM5082) + H2O (WATER)
Mass and charge balanced.

The same reaction in each source database:
- VMH HMR_7098: Water + Chloroacetyl Chloride => 2 h + Chloride + Chloroacetic acid
